# ZNF264 (zinc finger protein 264)

Organism: Homo sapiens
Source: CollecTRI2
Regulator class: DNA-binding transcription factor
Content: signed links from curated resources and from text mining of abstracts (ExTRI2); counts in brackets are statements of an increase or a decrease

Activated targets (1):
- APLN (apelin): ExTRI2; PMID 31114952
